Curated chemical-gene interactions, Comparative Toxicogenomics Database
Organism: Cricetulus griseus

The compound affects the localization of protein:
- HDAC6, VCP (PMID 18261755)

The compound results in increased expression of protein:
- H2AX (PMID 28464991)

The compound results in increased mutagenesis of gene:
- HPRT1 (PMID 28464991)

The compound results in increased cleavage of protein:
- PARP1 (PMID 28464991)

Interactions in context:
- Butylated Hydroxyanisole promotes the reaction [CAST results in decreased susceptibility to the compound] (PMID 17323976)
- CAST results in decreased susceptibility to the compound (PMID 17323976)
- [the compound co-treated with 1,1-diethyl-2-hydroxy-2-nitrosohydrazine] results in decreased expression of MYC mRNA (PMID 8924612)

Effects on cell and tissue processes:
- the compound results in increased cellular cadmium ion homeostasis, in Lung, Cell Line, Intracellular Space (PMID 28464991)
- [the compound results in increased cellular cadmium ion homeostasis] which results in increased abundance of Cadmium, in Lung, Cell Line, Intracellular Space (PMID 28464991)
- the compound results in decreased cellular metabolic process, in Lung, Cell Line (PMID 28464991)
- the compound results in increased cysteine-type endopeptidase activity, in Lung, Cell Line (PMID 28464991)
- the compound results in increased DNA catabolic process, endonucleolytic, in Lung, Cell Line (PMID 28464991)
- the compound results in increased micronucleus organization, in Lung, Cell Line (PMID 28464991)

Compound: Cadmium Chloride (MeSH D019256)
